EC 1.1.1.307: D-xylose reductase [NAD(P)H]

Reaction catalysed:
- xylitol + NAD(+) = D-xylose + NADH + H(+)
- xylitol + NADP(+) = D-xylose + NADPH + H(+)
Other names: D-xylose reductase; xylose reductase
Comments:
- Xylose reductases catalyze the reduction of xylose to xylitol, the initial reaction in the fungal D-xylose degradation pathway.
- Most of the enzymes exhibit a strict requirement for NADPH (cf. EC 1.1.1.431).
- However, a few D-xylose reductases, such as those from Neurospora crassa, Yamadazyma tenuis, Scheffersomyces stipitis, and the thermophilic fungus Chaetomium thermophilum, have dual cofactor specificity, though they still prefer NADPH to NADH.
- Very rarely the enzyme prefers NADH (cf. EC 1.1.1.430).
Class: Oxidoreductases (EC 1.-.-.-) > Acting on the CH-OH group of donors (EC 1.1.-.-) > With NAD(+) or NADP(+) as acceptor (EC 1.1.1.-)
Rhea reactions: xylitol + NAD(+) = D-xylose + NADH + H(+) (RHEA:27441); xylitol + NADP(+) = D-xylose + NADPH + H(+) (RHEA:27445)
Pathways recorded on its proteins:
- Carbohydrate metabolism; D-xylose degradation (1)

Swiss-Prot proteins (1 in 1 organisms):
- Pyricularia oryzae (strain 70-15 / ATCC MYA-4617 / FGSC 8958) (Rice blast fungus) (Magnaporthe oryzae): XYR1 (G4N708)
